7,8-dihydroneopterin triphosphate biosynthesis in Pseudomonas fluorescens (strain ATCC BAA-477 / NRRL B-23932 / Pf-5)

Class: Cofactor biosynthesis

Sub-pathway: 7,8-dihydroneopterin triphosphate from GTP
Step 1 of 1: GTP cyclohydrolase FolE2, gene folE2 (PFL_6177), UniProt Q4K3E8, EC 3.5.4.16
  GTP + H2O = 7,8-dihydroneopterin 3'-triphosphate + formate + H(+) [RHEA:17473]
  Function: Converts GTP to 7,8-dihydroneopterin triphosphate.
  Evidence for the pathway: by sequence model
